Text mining of the figure suggests these Homo sapiens genes: SMAD4, TRA, MIR421, PGK1

Caption: Effects of SMAD4 loss and potential therapeutic strategies in SMAD4 signaling. In normal cells, SMAD4 acts as an intracellular mediator of TGFβ. In SMAD4-null cells, loss of SMAD4 leads to upregulation of the cell cycle and phosphoglycerate kinase 1 (PGK1), leading to tumor promotion. Therapies based on SMAD4 can be direct by targeting SMAD4 miRNA regulators to modulate SMAD4 or indirect by targeting a downstream component. SMAD4 loss leads to the enhanced efficacy of agents modulating the cell cycle, whereby SMAD4 as a biomarker could be useful to stratify therapies.
Paper: SMAD4 and the TGFβ Pathway in Patients with Pancreatic Ductal Adenocarcinoma. Julie Dardare, et al. Int J Mol Sci. 2020 May;21(10):3534. PMC7278913, F3
Pathway figure: SMAD4 loss and potential therapeutic strategies in SMAD4 signaling
